Cyanuric Acid degradation pathway (EAWAG Biocatalysis/Biodegradation Database)

Cyanuric acid is widely used in swimming pools and is generated as a metabolic intermediate during the bacterial metabolism of s-triazine pesticides. (Karnes, 1999). It is further metabolized by bacteria and fungi via hydrolytic enzymes that ultimately release the nitrogen as ammonia. For twenty five years, it was thought that cyanuric acid metabolism proceeded through urea as an intermediate. More recent studies (Cheng et al., 2005) have shown that urea is derived from spontaneous decarboxylation of allophanate during purification of metabolites. Thus, cyanuric acid metabolism to 3 mol of ammonia is now shown to proceed exclusively via biuret and allophanate.

Reactions in order from the starting compound:
1. Cyanuric acid + H2O + H2O => Biuret + H+ + HCO3-; catalysed by cyanuric acid amidohydrolase (EC 3.5.2.15); via [Carboxybiuret]; rule bt0156: 2,4,6-Trihydroxy-1,3,5-triazine to Biuret; reference: Fruchey I, Shapir N, Sadowsky MJ, Wackett LP. Appl Environ Microbiol (2003) 69(6): 3653-7.
2. Biuret + H2O => Allophanate + NH3 + H+; catalysed by biuret hydrolase (EC 3.5.1.84); reference: Cameron SM, Durchschein K, Richman JE, Sadowsky MJ, Wackett LP. ACS Catal (2011) 2011(1): 1075-1082.
3. Allophanate + H+ + H2O => Carbon Dioxide + NH3; catalysed by allophanate hydrolase (EC 3.5.1.54); reference: Martinez B, Tomkins J, Wackett LP, Wing R, Sadowsky MJ. J Bacteriol (2001) 183(19): 5684-97.

Text map:
           from the------>Cyanuric acid
         Atrazine and           |
     N-cyclopropylmelamine      | cyanuric acid
           Pathways             | hydrolase
                                |
                                v
                              Biuret
                                |
                                |
                                | biuret
                                | hydrolase
                                |
                                v
                           Allophanate
                                |
                                |
                                | allophanate
                                | hydrolase
                                |
                                v
                          Carbon dioxide
                                |
                                |
                                |
                                |
                                |
                                v
                              to the
                        C1 Metabolic Cycle